Regulator: calcidiol
Type: small molecule
Organism: Homo sapiens
Identifier: CHEBI:17933

Targets:
- calcidiol (small molecule) up-regulates the quantity of calcitriol (small molecule) as its precursor. PMID 12050193